Nicotinamide Mononucleotide
organism not stated, Comparative Toxicogenomics Database, MeSH D009537

Effects on cell and tissue processes:
- Nicotinamide Mononucleotide results in increased NAD biosynthetic process (PMID 30292833)
